# Arcobacter butzleri infection
KEGG disease H01379
Category: Bacterial infectious disease

Arcobacter butzleri is the best characterized of all Arcobacters and an emerging pathogen that causes diarrhea, recurrent abdominal cramps and bacteremia. A. butzleri is isolated often from aqueous environments, multiple animals and food sources. In recent years, there is an increase in isolation from human diarrheal stool samples.

Pathogens
* Arcobacter butzleri

Classification
* Genome-based classification of infectious diseases > Bacterial infections > Infections caused by epsilon proteobacteria

References
* Miller WG et al. The complete genome sequence and analysis of the epsilonproteobacterium Arcobacter butzleri. PLoS ONE 2:e1358 (2007) doi:10.1371/journal.pone.0001358
